MNXR196467: 1,3-alpha-L-fucosidase

Reaction: alpha-L-fucose (MNXM1364298) + a Tn antigen (MNXM739754) = a 3-alpha-L-fucosyl-N-acetylglucosaminyl-[protein] (MNXM14515) + H2O (WATER)
Mass and charge balanced.
Compounds:
- alpha-L-fucose (MNXM1364298; chebi:42548), C6H12O5, charge 0, SMILES C[C@@H]1O[C@@H](O)[C@@H](O)[C@H](O)[C@@H]1O
- a Tn antigen (MNXM739754; metacycM:D-Gal-NAc--Glycoproteins), C11H17N2O7*3, charge 0, SMILES [*]N[C@H](C([*])=O)C([*])O[C@H]1O[C@H](CO)[C@H](O)[C@H](O)[C@H]1NC(C)=O
- a 3-alpha-L-fucosyl-N-acetylglucosaminyl-[protein] (MNXM14515; metacycM:3-Alpha-L-Fucosyl-NAc-Glycoprotein), C17H27N2O11*3, charge 0, SMILES [*]N[C@H](C([*])=O)C([*])O[C@@H]1O[C@H](CO)[C@@H](O)[C@H](O[C@H]2O[C@@H](C)[C@@H](O)[C@@H](O)[C@@H]2O)[C@H]1NC(C)=O
- H2O (WATER; mnx:WATER), H2O, charge 0, SMILES [H]O[H]
EC numbers: 3.2.1.111 (1,3-alpha-L-fucosidase)

The same reaction in each source database:
- MetaCyc 3.2.1.111-RXN: a 3-alpha-L-fucosyl-N-acetylglucosaminyl-[protein] + H2O => a Tn antigen + L-fucopyranose
